Fuentealb2016 - Genome-scale metabolic reconstruction (iPF215) of Piscirickettsia salmonis LF-89 (BioModels MODEL1610250000): 1-exporte etanol
Organism: Piscirickettsia salmonis
1 reaction.

- Ethanol (cpd00363_c0_c) → Ethanol in the cytoplasm. produccion etanol, no gene assigned. Closed in the default model.